# 5(S)-Hydroperoxyeicosatetraenoic acid
Organism: Homo sapiens

Receptors in cell-cell communication lists:
1. OXER1 (Oxoeicosanoid receptor 1): listed by MEBOCOST, MetaLinksDB; metabolite receptor; metabolite activation